uncharacterized protein
KEGG ortholog K09824
Symbol: virK

## Functional classification
- KEGG Orthology (KO) > Not Included in Pathway or Brite > Poorly characterized > Function unknown

## Genes in model organisms
- Escherichia coli K-12 MG1655: ybjX

## Cross-references
- COG: COG2990
